(R)-pantothenate biosynthesis in Shewanella sp. (strain MR-7)

Class: Cofactor biosynthesis

Sub-pathway: (R)-pantoate from 3-methyl-2-oxobutanoate
Step 1 of 2: 3-methyl-2-oxobutanoate hydroxymethyltransferase, gene panB (Shewmr7_3296), UniProt Q0HRH6, EC 2.1.2.11
  (6R)-5,10-methylene-5,6,7,8-tetrahydrofolate + 3-methyl-2-oxobutanoate + H2O = 2-dehydropantoate + (6S)-5,6,7,8-tetrahydrofolate [RHEA:11824]
  Cofactors: Mg(2+)
  Location: Cytoplasm
  Evidence for the pathway: by sequence model

Sub-pathway: (R)-pantothenate from (R)-pantoate and beta-alanine
Step 1 of 1: Pantothenate synthetase, gene panC (Shewmr7_3297), UniProt Q0HRH5, EC 6.3.2.1
  (R)-pantoate + beta-alanine + ATP = (R)-pantothenate + AMP + diphosphate + H(+) [RHEA:10912]
  Location: Cytoplasm
  Evidence for the pathway: by sequence model
